Reaction: PMF [side 1] + monomethylamine [side 1] = PMF [side 2] + monomethylamine [side 2]
Mass and charge balanced. Transport between compartments.
Compounds:
- PMF (MNXM01; mnx:PMF), H, charge 1, SMILES [H+]
- monomethylamine (MNXM8882; seedM:cpd15895)

The same reaction in each source database:
- ModelSEED: H+ [outside] + monomethylamine [outside] = H+ [inside] + monomethylamine [inside]

Names: Monomethylamine symport; MMAt

Source identifiers: ModelSEED rxn10573
MetaNetX MNXR136369
